Fabp6, fatty acid binding protein 6, ileal (Rattus norvegicus)
============================================================

Lipid-related gene in the LIPID MAPS Proteome Database (LMP012512). Gene ID 25440. UniProt P80020.

Synonyms: IBABP;
Alternate names: gastrotropin; GT; ILBP; I-15P; I-BABP; intestinal 15 kDa protein; ileal lipid-binding protein; fatty acid-binding protein 6; 14 kDa bile acid-binding protein; Fatty acid binding protein 6 (bile acid-binding protein); strain SHR/OlaIpcv fatty acid binding protein 6 (Fabp6) pseudogene;
Map Location: 10q21
Summary: may mediate metabolism of steroids in steroid hormone-producing tissues [RGD, Feb 2006]
Function: Ileal protein which stimulates gastric acid and pepsinogen secretion. Seems to be able to bind to bile salts and bilirubins.
Similarity: Belongs to the calycin superfamily. Fatty-acid binding protein (FABP) family
Subcellular Location: Cytoplasm.
KEGG pathways: PPAR signaling pathway
GO function: fatty acid binding (IDA); transporter activity (IEA)
GO process: steroid metabolic process (IEP)
GO component: cytosol (IDA)
Domains: Calycin; Calycin-like; Cytosolic fatty-acid binding